Pathway figure: Bisphenol A-induced DNA damages promote to lymphoma progression in human lymphoblastoid cells through aberrant CTNNB1 signaling pathway
Paper: Bisphenol A-induced DNA damages promote to lymphoma progression in human lymphoblastoid cells through aberrant CTNNB1 signaling pathway. Yin-Kai Chen, et al. iScience. 2021 Aug 20;24(8):102888. PMC8350018, F3
Candidate Homo sapiens genes, from OCR of the figure and alias matching: GAST, CTNNB1, NFKB1, AR, HT, IGF1, CAPS

Caption: The collaborative regulatory pathway for progression of NHL in response to BPA exposure(A–D) (A) NHL subnetwork, (B) BPA subnetwork, and (C) regulatory pathway from the intersection of NHL and BPA modules were illustrated; (D) the potential regulatory pathway of NHL progression in response to BPA exposure. Color lines reflect pathway differences between NHL and BPA (red: BPA exposure, blue: NHL, black: interactions of NHL and BPA exposure).
